SynGO synapse annotation of Nlgn2
Organism: Mus musculus
Type: Gene Ontology causal activity model
Rationale: Note: NLGN-2: Neuroligin 2 is classically known to be located in the postsynaptic speciallization of GABAergic synapses. This publication shows that the postsynapse of dopaminergic synapses has a GABAergic signature, including NLGN-2: Neuroligin 2 presence. Fig.3: "GABAergic postsynaptic phenotype at striatal dopamine synapses" Fig.S3: "Expression of GABAergic, but not glutamatergic, postsynaptic proteins at dopamine synapses". Experimental description: - "The dorsolateral portion of the striatum in adult male C57BL/6N, NL2-KO (Jackson Laboratory), CAST-KO (43), D1R-KO (44), and D2R-KO (45) mice (1-3 mo of age) was analyzed"
Gene products: Nlgn2

Annotated activities:
1. activity of Nlgn2 [electron microscopy, immunodetection assay: PMID 27035941]
   occurs in: postsynaptic specialization membrane (part of dopaminergic synapse (part of striatum)) [PMID 27035941]